Reaction: H+ + NADPH + dTDP 1-ester with (6R)-5,6-dihydro-4-hydroxy-6-methyl-5-oxo-2H-pyran <-> NADP+ + dTDP-4-oxo-2,6-dideoxy-D-allose (SABIO-RK)